Anatomical Therapeutic Chemical (ATC) Classification (part 5 of 15)
KEGG BRITE hierarchy br08303

## D DERMATOLOGICALS
        D01429 Fosfluconazole (JAN/INN)
      D01AC16 Flutrimazole
        D07193 Flutrimazole (INN)
      D01AC17 Eberconazole [DG:DG00372]
        D07882 Eberconazole (INN)
        D07884 Eberconazole nitrate
      D01AC18 Luliconazole
        D01980 Luliconazole (JAN/USAN/INN)
      D01AC19 Efinaconazole
        D10021 Efinaconazole (JAN/USAN/INN)
      D01AC20 Imidazoles/triazoles in combination with corticosteroids
        D10300 Clotrimazole and betamethasone
      D01AC21 Neticonazole
        D01620 Neticonazole hydrochloride (JAN)
      D01AC22 Lanoconazole
        D01092 Lanoconazole (JP19/INN)
      D01AC52 Miconazole, combinations
      D01AC60 Bifonazole, combinations
    D01AE Other antifungals for topical use
      D01AE01 Bromochlorosalicylanilide
      D01AE02 Methylrosaniline
        D01046 Gentian violet (USP)
      D01AE03 Tribromometacresol
      D01AE04 Undecylenic acid [DG:DG00373]
        D02159 Undecylenic acid (JAN/USP)
        D01124 Zinc undecylenate (JAN/USP)
        D03315 Calcium undecylenate (USP)
        D08894 Copper undecylenate (USAN)
      D01AE05 Polynoxylin
        D07067 Polynoxylin (INN)
      D01AE06 2-(4-chlorphenoxy)-ethanol
      D01AE07 Chlorphenesin
        C07928 Chlorphenesin
      D01AE08 Ticlatone
        D06139 Ticlatone (USAN/INN)
      D01AE09 Sulbentine
        D01335 Dibenzthion (JAN)
      D01AE10 Ethyl hydroxybenzoate
      D01AE11 Haloprogin
        D00339 Haloprogin (JAN/USAN/INN)
      D01AE12 Salicylic acid
        D00097 Salicylic acid (JP19/USP)
      D01AE13 Selenium sulfide
        D05815 Selenium sulfide (USP)
      D01AE14 Ciclopirox [DG:DG00374]
        D03488 Ciclopirox (USP/INN)
        D01364 Ciclopirox olamine (JAN/USP)
      D01AE15 Terbinafine [DG:DG00375]
        D02375 Terbinafine (USAN/INN)
        D02219 Terbinafine hydrochloride (JP19/USP)
      D01AE16 Amorolfine [DG:DG00376]
        D02923 Amorolfine (USAN/INN)
        D01720 Amorolfine hydrochloride (JAN)
      D01AE17 Dimazole
        D01702 Dimazole dihydrochloride (JAN)
      D01AE18 Tolnaftate
        D00381 Tolnaftate (JP19/USP/INN)
      D01AE19 Tolciclate
        D01384 Tolciclate (JAN/USAN/INN)
      D01AE20 Combinations
      D01AE21 Flucytosine
        D00323 Flucytosine (JP19/USP/INN)
      D01AE22 Naftifine [DG:DG00377]
        D08245 Naftifine (INN)
        D00883 Naftifine hydrochloride (USP)
      D01AE23 Butenafine [DG:DG00378]
        D07596 Butenafine (INN)
        D01093 Butenafine hydrochloride (JP19/USAN)
      D01AE24 Tavaborole
        D10169 Tavaborole (USAN)
      D01AE25 Liranaftate
        D01550 Liranaftate (JAN/INN)
      D01AE54 Undecylenic acid, combinations
  D01B ANTIFUNGALS FOR SYSTEMIC USE
    D01BA Antifungals for systemic use
      D01BA01 Griseofulvin
        D00209 Griseofulvin (JAN/USP/INN)
      D01BA02 Terbinafine [DG:DG00375]
        D02375 Terbinafine (USAN/INN)
        D02219 Terbinafine hydrochloride (JP19/USP)
      D01BA03 Fosravuconazole
        D10762 Fosravuconazole L-lysine ethanolate (JAN)
D02 EMOLLIENTS AND PROTECTIVES
  D02A EMOLLIENTS AND PROTECTIVES
    D02AA Silicone products
    D02AB Zinc products
    D02AC Soft paraffin and fat products
    D02AD Liquid plasters
    D02AE Carbamide products
      D02AE01 Carbamide [DG:DG00183]
        D00023 Urea (JP19/USP)
        D03383 Carbamide peroxide (USP)
      D02AE51 Carbamide, combinations
    D02AF Salicylic acid preparations
    D02AX Other emollients and protectives
  D02B PROTECTIVES AGAINST UV-RADIATION
    D02BA Protectives against UV-radiation for topical use
      D02BA01 Aminobenzoic acid [DG:DG00379]
        D02456 Aminobenzoic acid (USP)
        D00552 Benzocaine (USP/INN)
        D02906 Aminobenzoate potassium (USP)
        D02907 Aminobenzoate sodium (USP)
      D02BA02 Octinoxate
        D05225 Octinoxate (USP/INN)
    D02BB Protectives against UV-radiation for systemic use
      D02BB01 Betacarotene
        D03101 beta Carotene (USP)
      D02BB02 Afamelanotide [DG:DG02991]
        D10511 Afamelanotide (USAN/INN)
        D11334 Afamelanotide acetate (USAN)
D03 PREPARATIONS FOR TREATMENT OF WOUNDS AND ULCERS
  D03A CICATRIZANTS
    D03AA Cod-liver oil ointments
    D03AX Other cicatrizants
      D03AX01 Cadexomer iodine
        D03283 Cadexomer iodine (USAN)
      D03AX02 Dextranomer
        D07120 Dextranomer (INN)
      D03AX03 Dexpanthenol
        D00193 Dexpanthenol (USP/INN)
      D03AX04 Calcium pantothenate [DG:DG00133]
        D01082 Calcium pantothenate (JP19/USP/INN)
        D03300 Calcium pantothenate, racemic (USP)
      D03AX05 Hyaluronic acid [DG:DG00380]
        D08043 Hyaluronic acid (BAN)
        D03354 Hyaluronate sodium (USAN)
      D03AX06 Becaplermin
        D03065 Becaplermin (USAN/INN)
      D03AX09 Crilanomer
        D07429 Crilanomer (INN)
      D03AX10 Enoxolone
        D00156 Glycyrrhetinic acid (JAN)
      D03AX11 Sodium chlorite
        C19523 Sodium chlorite
      D03AX12 Trolamine
        D00215 Trolamine (NF)
        D08501 Trolamine salicylate (USP)
      D03AX13 Betulae cortex
      D03AX14 Centella asiatica herba, incl. combinations
      D03AX15 Trafermin
        D03362 Trafermin (USAN/INN)
      D03AX16 Beremagene geperpavec
        D12632 Beremagene geperpavec (USAN/INN)
      D03AX17 Diperoxochloric acid
  D03B ENZYMES
    D03BA Proteolytic enzymes
      D03BA01 Trypsin
        D00056 Trypsin, crystallized (USP)
      D03BA02 Collagenase
        C00816 Collagenase
      D03BA03 Bromelains
        D03162 Bromelains (USAN/INN)
        D12495 Anacaulase
      D03BA52 Collagenase, combinations
D04 ANTIPRURITICS, INCL. ANTIHISTAMINES, ANESTHETICS, ETC.
  D04A ANTIPRURITICS, INCL. ANTIHISTAMINES, ANESTHETICS, ETC.
    D04AA Antihistamines for topical use
      D04AA01 Thonzylamine [DG:DG00381]
        D08587 Thonzylamine (INN)
        D01801 Thonzylamine hydrochloride (JAN/USAN)
      D04AA02 Mepyramine [DG:DG00382]
        D08183 Mepyramine (INN)
        D05660 Pyrilamine maleate (USP)
        D08184 Mepyramine theophyllineacetate
      D04AA03 Thenalidine
        D07194 Thenalidine (INN)
      D04AA04 Tripelennamine [DG:DG00383]
        D08645 Tripelennamine (INN)
        D02091 Tripelennamine hydrochloride (USP)
        D06246 Tripelennamine citrate
      D04AA09 Chloropyramine [DG:DG00384]
        D07195 Chloropyramine (INN)
        D07679 Chloropyramine hydrochloride
      D04AA10 Promethazine [DG:DG00385]
        D00494 Promethazine (JAN/INN)
        D00480 Promethazine hydrochloride (JP19/USP)
        D01242 Promethazine teoclate (JAN/INN)
        D03290 Promethazine methylenedisalicylate (JAN)
        D08432 Promethazine maleate
        D08768 Promethazine hibenzate
      D04AA12 Tolpropamine
        D07196 Tolpropamine (INN)
      D04AA13 Dimetindene [DG:DG00386]
        D07853 Dimetindene (INN)
        D01343 Dimethindene maleate (USAN)
      D04AA14 Clemastine [DG:DG00387]
        D03535 Clemastine (USAN)
        D00666 Clemastine fumarate (JP19/USP)
      D04AA15 Bamipine [DG:DG00388]
        D07197 Bamipine (INN)
        D07492 Bamipine dihydrochloride
        D07493 Bamipine lactate
      D04AA16 Pheniramine [DG:DG01100]
        D08355 Pheniramine (INN)
        D01174 Pheniramine maleate (JAN/USP)
      D04AA22 Isothipendyl [DG:DG00389]
        D08091 Isothipendyl (INN)
        D01143 Isothipendyl hydrochloride (JAN)
      D04AA32 Diphenhydramine [DG:DG00390]
        D00300 Diphenhydramine (JP19/INN)
        D00669 Diphenhydramine hydrochloride (JP19/USP)
        D02419 Diphenhydramine salicylate (JAN)
        D03285 Diphenhydramine tannate (JP19)
        D03360 Diphenhydramine laurylsulfate (JAN)
        D03854 Diphenhydramine citrate (USP)
      D04AA33 Diphenhydramine methylbromide
      D04AA34 Chlorphenoxamine [DG:DG00391]
        D07198 Chlorphenoxamine (INN)
        D07684 Chlorphenoxamine hydrochloride
    D04AB Anesthetics for topical use
      D04AB01 Lidocaine [DG:DG00196]
        D00358 Lidocaine (JP19/USP/INN)
        D02086 Lidocaine hydrochloride (JAN/USP)
        D08127 Lidocaine hydrochloride monohydrate
      D04AB02 Cinchocaine [DG:DG00297]
        D00733 Dibucaine (USP)
        D02220 Dibucaine hydrochloride (JP19/USP)
      D04AB03 Oxybuprocaine [DG:DG00392]
        D08319 Oxybuprocaine (INN)
        D01768 Benoxinate hydrochloride (USP)
      D04AB04 Benzocaine
        D00552 Benzocaine (USP/INN)
      D04AB05 Quinisocaine [DG:DG00393]
        D08462 Quinisocaine (INN)
        D06661 Dimethisoquin hydrochloride (USAN)
      D04AB06 Tetracaine [DG:DG00296]
        D00551 Tetracaine (USP/INN)
        D00741 Tetracaine hydrochloride (JP19/USP)
      D04AB07 Pramocaine [DG:DG00300]
        D08407 Pramocaine (INN)
        D00739 Pramoxine hydrochloride (USP)
    D04AX Other antipruritics
      D04AX01 Doxepin [DG:DG00937]
        D07875 Doxepin (INN)
        D00814 Doxepin hydrochloride (USP)
D05 ANTIPSORIATICS
  D05A ANTIPSORIATICS FOR TOPICAL USE
    D05AA Tars
    D05AC Antracen derivatives
      D05AC01 Dithranol
        D00233 Anthralin (USP)
      D05AC51 Dithranol, combinations
    D05AD Psoralens for topical use
      D05AD01 Trioxysalen
        D01034 Trioxsalen (USP)
      D05AD02 Methoxsalen
        D00139 Methoxsalen (JP19/USP)
    D05AX Other antipsoriatics for topical use
      D05AX01 Fumaric acid
        D02308 Fumaric acid (NF)
      D05AX02 Calcipotriol [DG:DG00394]
        D01125 Calcipotriene (USP)
        D10198 Calcipotriol hydrate (JAN)
      D05AX03 Calcitriol
        D00129 Calcitriol (JAN/USP/INN)
      D05AX04 Tacalcitol [DG:DG00395]
        D08554 Tacalcitol (INN)
        D01472 Tacalcitol hydrate (JP19)
      D05AX05 Tazarotene
        D01132 Tazarotene (JAN/USAN/INN)
      D05AX06 Roflumilast
        D05744 Roflumilast (JAN/USAN/INN)
      D05AX07 Tapinarof
        D11365 Tapinarof (JAN/USAN)
      D05AX52 Calcipotriol, combinations
        D10534 Calcipotriene and betamethasone dipropionate
      D05AX55 Tazarotene and ulobetasol
        D11932 Halobetasol and tazarotene
  D05B ANTIPSORIATICS FOR SYSTEMIC USE
    D05BA Psoralens for systemic use
      D05BA01 Trioxysalen
        D01034 Trioxsalen (USP)
      D05BA02 Methoxsalen
        D00139 Methoxsalen (JP19/USP)
      D05BA03 Bergapten
        D07521 Bergaptene (DCF)
    D05BB Retinoids for treatment of psoriasis
      D05BB01 Etretinate
        D00316 Etretinate (JAN/USAN/INN)
      D05BB02 Acitretin
        D02754 Acitretin (USP/INN)
    D05BX Other antipsoriatics for systemic use
      D05BX51 Fumaric acid derivatives, combinations
D06 ANTIBIOTICS AND CHEMOTHERAPEUTICS FOR DERMATOLOGICAL USE
  D06A ANTIBIOTICS FOR TOPICAL USE
    D06AA Tetracycline and derivatives
      D06AA01 Demeclocycline [DG:DG00396]
        D03680 Demeclocycline (USP)
        D00290 Demeclocycline hydrochloride (USP)
      D06AA02 Chlortetracycline [DG:DG00007]
        D07689 Chlortetracycline (INN)
        D02255 Chlortetracycline hydrochloride (JAN/USP)
        D03477 Chlortetracycline bisulfate (USP)
      D06AA03 Oxytetracycline [DG:DG00397]
        C06624 Oxytetracycline
        D00205 Oxytetracycline (JAN/USP/INN)
        D01596 Oxytetracycline hydrochloride (JP19/USP)
        D05322 Oxytetracycline calcium (USP)
      D06AA04 Tetracycline [DG:DG00005]
        D00201 Tetracycline (JAN/USP/INN)
        D02122 Tetracycline hydrochloride (JP19/USP)
        D06098 Tetracycline metaphosphate (JAN)
    D06AX Other antibiotics for topical use
      D06AX01 Fusidic acid [DG:DG00398]
        D04281 Fusidic acid (USAN/INN)
        D00213 Fusidate sodium (USAN)
        D08000 Diethanolamine fusidate
        D08003 Fusidic acid hemihydrate
      D06AX02 Chloramphenicol [DG:DG00399]
        D00104 Chloramphenicol (JP19/USP/INN)
        D01072 Chloramphenicol palmitate (JP19/USP)
        D02185 Chloramphenicol sodium succinate (JP19/USP)
        D07674 Chloramphenicol stearate
        D07675 Chloramphenicol succinate
        D03461 Chloramphenicol pantothenate complex (USAN/INN)
      D06AX04 Neomycin [DG:DG00003]
        D08260 Neomycin (INN)
        D01618 Neomycin sulfate (USP)
        D05141 Neomycin palmitate (USAN)
        D05142 Neomycin undecylenate (USAN)
      D06AX05 Bacitracin [DG:DG00400]
        D00128 Bacitracin (JP19/USP/INN)
        D03047 Bacitracin methylenedisalicylate (USP)
        D03048 Bacitracin zinc (USP)
      D06AX07 Gentamicin [DG:DG00401]
        D08013 Gentamicin (BAN)
        D01063 Gentamicin sulfate (JP19/USP)
      D06AX08 Tyrothricin
        D06262 Tyrothricin (USP/INN)
      D06AX09 Mupirocin [DG:DG00402]
        D01076 Mupirocin (USP/INN)
        D02195 Mupirocin calcium (USP)
      D06AX10 Virginiamycin
        D06311 Virginiamycin (USAN/INN)
      D06AX11 Rifaximin
        D02554 Rifaximin (JAN/USAN/INN)
      D06AX12 Amikacin [DG:DG00403]
        D02543 Amikacin (USP/INN)
        D00865 Amikacin sulfate (JP19/USP)
      D06AX13 Retapamulin
        D05720 Retapamulin (USAN/INN)
      D06AX14 Ozenoxacin
        D09544 Ozenoxacin (JAN/USAN/INN)
      D06AX15 Rifamycin [DG:DG00640]
        D02549 Rifamycin (USAN/INN)
        D08480 Rifamycin sodium (USAN)
  D06B CHEMOTHERAPEUTICS FOR TOPICAL USE
    D06BA Sulfonamides
      D06BA01 Silver sulfadiazine
        D00433 Sulfadiazine, silver (USP)
      D06BA02 Sulfathiazole
        D01047 Sulfathiazole (USP/INN)
      D06BA03 Mafenide [DG:DG00404]
        D02351 Mafenide (USAN/INN)
        D01166 Mafenide acetate (JAN/USP)
        D04815 Homosulfamine
      D06BA04 Sulfamethizole
        D00870 Sulfamethizole (JP19/USP/INN)
      D06BA05 Sulfanilamide
        D08543 Sulfanilamide (INN)
      D06BA06 Sulfamerazine
        D02435 Sulfamerazine (INN)
      D06BA51 Silver sulfadiazine, combinations
    D06BB Antivirals
      D06BB01 Idoxuridine
        D00342 Idoxuridine (JP19/USP/INN)
      D06BB02 Tromantadine [DG:DG00405]
        D07199 Tromantadine (INN)
        D08652 Tromantadine hydrochloride
      D06BB03 Aciclovir [DG:DG00406]
        D00222 Acyclovir (USP)
        D02764 Acyclovir sodium (USAN)
      D06BB04 Podophyllotoxin
        D05529 Podofilox (USAN)
      D06BB05 Inosine [DG:DG00407]
        D00054 Inosine (JAN/INN)
        D01995 Inosine pranobex (JAN)
      D06BB06 Penciclovir [DG:DG00408]
        D05407 Penciclovir (USAN/INN)
        D02124 Penciclovir sodium (USAN)
      D06BB07 Lysozyme [DG:DG00409]
        D08152 Lysozyme (DCF)
        D03332 Lysozyme hydrochloride (JP19)
      D06BB08 Ibacitabine
        D07200 Ibacitabine (INN)
      D06BB09 Edoxudine
        D03956 Edoxudine (USAN/INN)
      D06BB10 Imiquimod
        D02500 Imiquimod (JAN/USP/INN)
      D06BB11 Docosanol
        D03884 Docosanol (USAN)
      D06BB12 Sinecatechins
        D08997 Sinecatechins (USAN)
      D06BB13 Berdazimer sodium
        D12758 Berdazimer sodium (USAN/INN)
      D06BB53 Aciclovir, combinations
    D06BX Other chemotherapeutics
      D06BX01 Metronidazole [DG:DG00006]
        D00409 Metronidazole (JP19/USP/INN)
        D05016 Metronidazole hydrochloride (USAN)
        D05017 Metronidazole phosphate (USAN)
        D08214 Metronidazole benzoate (USP)
      D06BX02 Ingenol mebutate [DG:DG02915]
        D09393 Ingenol mebutate (USAN)
        D11112 Ingenol disoxate (USAN/INN)
      D06BX03 Tirbanibulin [DG:DG03082]
        D11691 Tirbanibulin (JAN/USAN/INN)
        D11692 Tirbanibulin mesylate (USAN)
  D06C ANTIBIOTICS AND CHEMOTHERAPEUTICS, COMBINATIONS
D07 CORTICOSTEROIDS, DERMATOLOGICAL PREPARATIONS
  D07A CORTICOSTEROIDS, PLAIN
    D07AA Corticosteroids, weak (group I)
      D07AA01 Methylprednisolone [DG:DG00410]
        D00407 Methylprednisolone (JP19/USP/INN)
        D00751 Methylprednisolone sodium succinate (JAN/USP)
        D00979 Methylprednisolone acetate (JAN/USP)
        D05000 Methylprednisolone hemisuccinate (USP)
        D05001 Methylprednisolone sodium phosphate (USAN)
        D05002 Methylprednisolone suleptanate (USAN/INN)
        D07203 Methylprednisolone aceponate (INN)
      D07AA02 Hydrocortisone [DG:DG00012]
        D00088 Hydrocortisone (JP19/USP/INN)
        D00165 Hydrocortisone acetate (JP19/USP)
        D00976 Hydrocortisone cypionate
        D00977 Hydrocortisone sodium phosphate (JP19/USP)
        D00978 Hydrocortisone sodium succinate (JP19/USP)
        D01442 Hydrocortisone succinate (JP19)
        D01619 Hydrocortisone butyrate (JP19/USP)
        D01886 Hydrocortisone probutate (USAN)
        D02288 Hydrocortisone valerate (USP)
        D04467 Hydrocortisone hemisuccinate (USP)
        D06876 Hydrocortisone aceponate (INN)
        D09796 Hydrocortisone caproate (JAN)
      D07AA03 Prednisolone [DG:DG00093]
        D00472 Prednisolone (JP19/USP/INN)
        D00980 Prednisolone acetate (JP19/USP/INN)
        D00981 Prednisolone sodium phosphate (JP19/USP)
        D00982 Prednisolone tebutate (JAN/USP)
        D01239 Prednisolone sodium succinate (JP19/USP)
        D01998 Prednisolone farnesylate (JAN)
        D02156 Prednisolone hemisuccinate (USP)
        D03301 Prednisolone valerate acetate (JAN)
        D08412 Prednisolone pivalate
        D08413 Prednisolone sodium metazoate (USAN)
        D08414 Prednisolone 21-(sodium tetrahydrophthalate)
        D08415 Prednisolone steaglate (BAN)
    D07AB Corticosteroids, moderately potent (group II)
      D07AB01 Clobetasone [DG:DG00411]
        D07717 Clobetasone (INN)
        D01273 Clobetasone butyrate (JAN/USAN)
      D07AB02 Hydrocortisone butyrate
        D01619 Hydrocortisone butyrate (JP19/USP)
      D07AB03 Flumetasone [DG:DG00412]
        D04208 Flumethasone (USAN)
        D01464 Flumethasone pivalate (USP)
      D07AB04 Fluocortin [DG:DG00413]
        D07972 Fluocortin (INN)
        D04217 Fluocortin butyl (USAN)
      D07AB05 Fluperolone
        D04225 Fluperolone acetate (USAN)
      D07AB06 Fluorometholone [DG:DG00294]
        D01367 Fluorometholone (JP19/USP/INN)
        D04221 Fluorometholone acetate (USP)
      D07AB07 Fluprednidene [DG:DG00414]
        D07201 Fluprednidene (INN)
        D07980 Fluprednidene acetate
      D07AB08 Desonide
        D03696 Desonide (USP/INN)
      D07AB09 Triamcinolone [DG:DG00010]
        D00385 Triamcinolone (JP19/USP/INN)
        D00983 Triamcinolone acetonide (JP19/USP)
        D00984 Triamcinolone diacetate (JAN/USP)
        D00985 Triamcinolone hexacetonide (USP/INN)
        D06216 Triamcinolone acetonide sodium phosphate (USAN)
      D07AB10 Alclometasone [DG:DG00415]
        D07116 Alclometasone (INN)
        D01820 Alclometasone dipropionate (JAN/USP)
      D07AB11 Hydrocortisone buteprate
        D01886 Hydrocortisone probutate (USAN)
      D07AB19 Dexamethasone [DG:DG00011]
        D00292 Dexamethasone (JP19/USP/INN)
        D00975 Dexamethasone sodium phosphate (JAN/USP)
        D01510 Dexamethasone metasulfobenzoate sodium (JAN)
        D01615 Dexamethasone palmitate (JAN)
        D01632 Dexamethasone dipropionate (USAN)
        D01948 Dexamethasone valerate (JAN)
        D02174 Dexamethasone acetate (JAN/USP)
        D02591 Dexamethasone acefurate (USAN/INN)
        D02592 Dexamethasone beloxil (USAN)
        D07073 Dexamethasone cipecilate (JAN/INN)
        D07796 Dexamethasone 21-acetate
        D07797 Dexamethasone isonicotinate
        D07798 Dexamethasone sodium hemisulfate
        D07799 Dexamethasone 21-tebutate
        D07800 Dexamethasone 21-valerate
        D07801 Dexamethasone phenylpropionate
        D07802 Dexamethasone phosphate
      D07AB21 Clocortolone [DG:DG00416]
        D07719 Clocortolone (INN)
        D02287 Clocortolone pivalate (USP)
        D03541 Clocortolone acetate (USAN)
      D07AB30 Combinations of corticosteroids
    D07AC Corticosteroids, potent (group III)
      D07AC01 Betamethasone [DG:DG00095]
        D00244 Betamethasone (JP19/USP/INN)
        D00972 Betamethasone sodium phosphate (JP19/USP)
        D01357 Betamethasone valerate (JP19/USP)
        D01402 Betamethasone acetate (JAN/USP)
        D01637 Betamethasone dipropionate (JP19/USP)
        D02032 Betamethasone butyrate propionate (JAN)
        D02286 Betamethasone benzoate (USP)
      D07AC02 Fluclorolone
        D04201 Flucloronide (USAN)
      D07AC03 Desoximetasone
        D03697 Desoximetasone (USP/INN)
      D07AC04 Fluocinolone acetonide
        D01825 Fluocinolone acetonide (JP19/USP/INN)
      D07AC05 Fluocortolone [DG:DG00295]
        D04218 Fluocortolone (USAN/INN)
        D04219 Fluocortolone caproate (USAN)
        D07973 Fluocortolone 21-pivalate
      D07AC06 Diflucortolone [DG:DG00417]
        D03812 Diflucortolone (USAN)
        D01764 Diflucortolone valerate (JP19)
        D03813 Diflucortolone pivalate (USAN)
      D07AC07 Fludroxycortide
        D00328 Flurandrenolide (USP)
      D07AC08 Fluocinonide
        D00325 Fluocinonide (JP19/USP/INN)
      D07AC09 Budesonide
        D00246 Budesonide (JP19/USP/INN)
      D07AC10 Diflorasone [DG:DG00418]
        D07827 Diflorasone (INN)
        D01327 Diflorasone diacetate (JP19/USP)
      D07AC11 Amcinonide
        D01387 Amcinonide (JAN/USP/INN)
      D07AC12 Halometasone
        D07202 Halometasone (INN)
      D07AC13 Mometasone [DG:DG00419]
        D08227 Mometasone (INN)
        D00690 Mometasone furoate (JAN/USP)
        D03325 Mometasone furoate hydrate (JAN)
      D07AC14 Methylprednisolone aceponate
        D07203 Methylprednisolone aceponate (INN)
      D07AC15 Beclometasone [DG:DG00097]
        D07495 Beclometasone (INN)
        D00689 Beclomethasone dipropionate (USP)
        D11572 Beclomethasone dipropionate monohydrate
      D07AC16 Hydrocortisone aceponate
        D06876 Hydrocortisone aceponate (INN)
      D07AC17 Fluticasone [DG:DG00420]
        D07981 Fluticasone (INN)
        D01708 Fluticasone propionate (JAN/USP)
        D06315 Fluticasone furoate (JAN/USAN/INN)
      D07AC18 Prednicarbate
        D05601 Prednicarbate (USP/INN)
      D07AC19 Difluprednate
        D01266 Difluprednate (JAN/USAN/INN)
      D07AC21 Ulobetasol [DG:DG00421]
        D08660 Ulobetasol (INN)
        D04409 Halobetasol propionate (USP)
    D07AD Corticosteroids, very potent (group IV)
      D07AD01 Clobetasol [DG:DG00422]
        D07715 Clobetasol (INN)
        D01272 Clobetasol propionate (JP19/USP)
      D07AD02 Halcinonide
        D01308 Halcinonide (JAN/USP/INN)
  D07B CORTICOSTEROIDS, COMBINATIONS WITH ANTISEPTICS
    D07BA Corticosteroids, weak, combinations with antiseptics
      D07BA01 Prednisolone and antiseptics
      D07BA04 Hydrocortisone and antiseptics
    D07BB Corticosteroids, moderately potent, combinations with antiseptics
      D07BB01 Flumetasone and antiseptics
      D07BB02 Desonide and antiseptics
      D07BB03 Triamcinolone and antiseptics
      D07BB04 Hydrocortisone butyrate and antiseptics
    D07BC Corticosteroids, potent, combinations with antiseptics
      D07BC01 Betamethasone and antiseptics
      D07BC02 Fluocinolone acetonide and antiseptics
      D07BC03 Fluocortolone and antiseptics
      D07BC04 Diflucortolone and antiseptics
    D07BD Corticosteroids, very potent, combinations with antiseptics
  D07C CORTICOSTEROIDS, COMBINATIONS WITH ANTIBIOTICS
    D07CA Corticosteroids, weak, combinations with antibiotics
      D07CA01 Hydrocortisone and antibiotics
        D11582 Ciprofloxacin hydrochloride and hydrocortisone
      D07CA02 Methylprednisolone and antibiotics
        D04250 Fradiomycin sulfate and methylprednisolone
      D07CA03 Prednisolone and antibiotics
        D04753 Chloramphenicol, fradiomycin sulfate and prednisolone
        D04769 Fradiomycin sulfate and prednisolone
    D07CB Corticosteroids, moderately potent, combinations with antibiotics
      D07CB01 Triamcinolone and antibiotics
        D10299 Nystatin and triamcinolone acetonide
      D07CB02 Fluprednidene and antibiotics
      D07CB03 Fluorometholone and antibiotics
      D07CB04 Dexamethasone and antibiotics
      D07CB05 Flumetasone and antibiotics
    D07CC Corticosteroids, potent, combinations with antibiotics
      D07CC01 Betamethasone and antibiotics
        D10300 Clotrimazole and betamethasone
      D07CC02 Fluocinolone acetonide and antibiotics
      D07CC03 Fludroxycortide and antibiotics
      D07CC04 Beclometasone and antibiotics
      D07CC05 Fluocinonide and antibiotics
      D07CC06 Fluocortolone and antibiotics
    D07CD Corticosteroids, very potent, combinations with antibiotics
      D07CD01 Clobetasol and antibiotics
  D07X CORTICOSTEROIDS, OTHER COMBINATIONS
    D07XA Corticosteroids, weak, other combinations
      D07XA01 Hydrocortisone [DG:DG00012]
        D00088 Hydrocortisone (JP19/USP/INN)
        D00165 Hydrocortisone acetate (JP19/USP)
        D00976 Hydrocortisone cypionate
        D00977 Hydrocortisone sodium phosphate (JP19/USP)
        D00978 Hydrocortisone sodium succinate (JP19/USP)
        D01442 Hydrocortisone succinate (JP19)
        D01619 Hydrocortisone butyrate (JP19/USP)
        D01886 Hydrocortisone probutate (USAN)
        D02288 Hydrocortisone valerate (USP)
        D04467 Hydrocortisone hemisuccinate (USP)
        D06876 Hydrocortisone aceponate (INN)
        D09796 Hydrocortisone caproate (JAN)
      D07XA02 Prednisolone [DG:DG00093]
        D00472 Prednisolone (JP19/USP/INN)
        D00980 Prednisolone acetate (JP19/USP/INN)
        D00981 Prednisolone sodium phosphate (JP19/USP)
        D00982 Prednisolone tebutate (JAN/USP)
        D01239 Prednisolone sodium succinate (JP19/USP)
        D01998 Prednisolone farnesylate (JAN)
        D02156 Prednisolone hemisuccinate (USP)
        D03301 Prednisolone valerate acetate (JAN)
        D08412 Prednisolone pivalate
        D08413 Prednisolone sodium metazoate (USAN)
        D08414 Prednisolone 21-(sodium tetrahydrophthalate)
        D08415 Prednisolone steaglate (BAN)
    D07XB Corticosteroids, moderately potent, other combinations
      D07XB01 Flumetasone [DG:DG00412]
        D04208 Flumethasone (USAN)
        D01464 Flumethasone pivalate (USP)
      D07XB02 Triamcinolone [DG:DG00010]
        D00385 Triamcinolone (JP19/USP/INN)
        D00983 Triamcinolone acetonide (JP19/USP)
        D00984 Triamcinolone diacetate (JAN/USP)
        D00985 Triamcinolone hexacetonide (USP/INN)
        D06216 Triamcinolone acetonide sodium phosphate (USAN)
      D07XB03 Fluprednidene [DG:DG00414]
        D07201 Fluprednidene (INN)
        D07980 Fluprednidene acetate
      D07XB04 Fluorometholone [DG:DG00294]
        D01367 Fluorometholone (JP19/USP/INN)
        D04221 Fluorometholone acetate (USP)
      D07XB05 Dexamethasone [DG:DG00011]
        D00292 Dexamethasone (JP19/USP/INN)
        D00975 Dexamethasone sodium phosphate (JAN/USP)
        D01510 Dexamethasone metasulfobenzoate sodium (JAN)
        D01615 Dexamethasone palmitate (JAN)
        D01632 Dexamethasone dipropionate (USAN)
        D01948 Dexamethasone valerate (JAN)
        D02174 Dexamethasone acetate (JAN/USP)
        D02591 Dexamethasone acefurate (USAN/INN)
        D02592 Dexamethasone beloxil (USAN)
        D07073 Dexamethasone cipecilate (JAN/INN)
        D07796 Dexamethasone 21-acetate
        D07797 Dexamethasone isonicotinate
        D07798 Dexamethasone sodium hemisulfate
        D07799 Dexamethasone 21-tebutate
        D07800 Dexamethasone 21-valerate
        D07801 Dexamethasone phenylpropionate
        D07802 Dexamethasone phosphate
      D07XB30 Combinations of corticosteroids
    D07XC Corticosteroids, potent, other combinations
      D07XC01 Betamethasone [DG:DG00095]
        D00244 Betamethasone (JP19/USP/INN)
        D00972 Betamethasone sodium phosphate (JP19/USP)
        D01357 Betamethasone valerate (JP19/USP)
        D01402 Betamethasone acetate (JAN/USP)
        D01637 Betamethasone dipropionate (JP19/USP)
        D02032 Betamethasone butyrate propionate (JAN)
        D02286 Betamethasone benzoate (USP)
      D07XC02 Desoximetasone
        D03697 Desoximetasone (USP/INN)
      D07XC03 Mometasone [DG:DG00419]
        D08227 Mometasone (INN)
        D00690 Mometasone furoate (JAN/USP)
        D03325 Mometasone furoate hydrate (JAN)
      D07XC04 Diflucortolone [DG:DG00417]
        D03812 Diflucortolone (USAN)
        D01764 Diflucortolone valerate (JP19)
        D03813 Diflucortolone pivalate (USAN)
      D07XC05 Fluocortolone [DG:DG00295]
        D04218 Fluocortolone (USAN/INN)
        D04219 Fluocortolone caproate (USAN)
        D07973 Fluocortolone 21-pivalate
    D07XD Corticosteroids, very potent, other combinations
D08 ANTISEPTICS AND DISINFECTANTS
  D08A ANTISEPTICS AND DISINFECTANTS
    D08AA Acridine derivatives
      D08AA01 Ethacridine lactate [DG:DG00186]
        D01248 Acrinol hydrate (JP19)
      D08AA02 Aminoacridine
        D02905 Aminacrine hydrochloride (USAN)
      D08AA03 Euflavine
    D08AB Aluminium agents
    D08AC Biguanides and amidines
      D08AC01 Dibrompropamidine [DG:DG00423]
        D07204 Dibrompropamidine (INN)
        D07813 Dibrompropamidine isetionate
      D08AC02 Chlorhexidine [DG:DG00001]
        D07668 Chlorhexidine (INN)
        D00858 Chlorhexidine gluconate (JP19/USP)
        D01345 Chlorhexidine hydrochloride (JP19/USP)
        D03463 Chlorhexidine phosphanilate (USAN)
        D07669 Chlorhexidine acetate (USP)
      D08AC03 Propamidine [DG:DG00424]
        D07205 Propamidine (INN)
        D08436 Propamidine isetionate
      D08AC04 Hexamidine
        D07206 Hexamidine (INN/BAN)
      D08AC05 Polihexanide [DG:DG03374]
        D13228 Polihexanide (USAN/INN)
        D08399 Polihexanide hydrochloride (USAN)
      D08AC52 Chlorhexidine, combinations
        D10301 Chlorhexidine gluconate and alcohol
    D08AD Boric acid products
    D08AE Phenol and derivatives
      D08AE01 Hexachlorophene
        D00859 Hexachlorophene (USP/INN)
      D08AE02 Policresulen
        D07207 Policresulen (INN)
      D08AE03 Phenol [DG:DG00301]
        D00033 Phenol (JP19/USP)
        D06534 Phenolated water (JP19)
      D08AE04 Triclosan
        D06226 Triclosan (USP/INN)
      D08AE05 Chloroxylenol
        D03473 Chloroxylenol (USP/INN)
      D08AE06 Biphenylol
    D08AF Nitrofuran derivatives
      D08AF01 Nitrofural
        D00862 Nitrofurazone (USP)
    D08AG Iodine products
      D08AG01 Iodine/octylphenoxypolyglycolether
      D08AG02 Povidone-iodine
        D00863 Povidone-iodine (JP19/USP)
      D08AG03 Iodine [DG:DG00425]
        D00108 Iodine (JP19/USP)
        D04470 Dilute iodine tincture (JP19)
        D04723 Iodine tincture (JP19)
      D08AG04 Diiodohydroxypropane
    D08AH Quinoline derivatives
      D08AH01 Dequalinium [DG:DG00426]
        D01575 Dequalinium chloride (JAN/INN)
        D09802 Dequalinium salicylate (JAN)
      D08AH02 Chlorquinaldol
        D07208 Chlorquinaldol (INN)
      D08AH03 Oxyquinoline [DG:DG00002]
        D05321 Oxyquinoline (USAN)
        D02414 Oxyquinoline sulfate (NF)
      D08AH30 Clioquinol
        D03538 Clioquinol (USP/INN)
    D08AJ Quaternary ammonium compounds
      D08AJ01 Benzalkonium
        D00857 Benzalkonium chloride (JP19/NF/INN)
      D08AJ02 Cetrimonium [DG:DG00427]
        D07664 Cetrimonium (DCF)
        D03454 Cetrimonium bromide (NF/INN)
        D07672 Cetrimonium chloride (BAN)
        D07673 Cetrimonium tosilate
      D08AJ03 Cetylpyridinium [DG:DG00184]
        D07666 Cetylpyridinium (DCF)
        D01062 Cetylpyridinium chloride (USP)
      D08AJ04 Cetrimide [DG:DG00428]
        C11279 Myristyltrimethylaminium bromide
        D02164 Cetrimide (JAN)
      D08AJ05 Benzoxonium chloride
        D07069 Benzoxonium chloride (INN)
      D08AJ06 Didecyldimethylammonium chloride
        D07822 Didecyldimethylammonium chloride
      D08AJ08 Benzethonium chloride
        D01140 Benzethonium chloride (JP19/USP/INN)
      D08AJ10 Decamethoxine
      D08AJ57 Octenidine, combinations
      D08AJ58 Benzethonium chloride, combinations
      D08AJ59 Dodeclonium bromide, combinations
    D08AK Mercurial products
      D08AK01 Mercuric amidochloride
        D04934 Mercury, ammoniated (USP)
      D08AK02 Phenylmercuric borate
        D07209 Phenylmercuric borate (INN)
      D08AK03 Mercuric chloride
        D01905 Mercuric chloride (JAN)
      D08AK04 Merbromin
        D00861 Mercurochrome (JAN)
      D08AK05 Mercury, metallic
      D08AK06 Thiomersal
        D00864 Thimerosal (JAN/USP)
      D08AK30 Mercuric iodide
    D08AL Silver compounds
      D08AL01 Silver nitrate [DG:DG00429]
        D01730 Silver nitrate (JP19/USP)
        D05840 Silver nitrate, toughened (USP)
      D08AL30 Silver
        C06710 Silver
    D08AX Other antiseptics and disinfectants
      D08AX01 Hydrogen peroxide
        D00008 Hydrogen peroxide (USP)
      D08AX02 Eosin
      D08AX03 Propanol
        C05979 Propane-1-ol
      D08AX04 Tosylchloramide sodium
        D02445 Tosylchloramide sodium (INN)
      D08AX05 Isopropanol
        D00137 Isopropyl alcohol (USP)
      D08AX06 Potassium permanganate
        D02053 Potassium permanganate (JP19/USP)
      D08AX07 Sodium hypochlorite
        D01711 Sodium hypochlorite (JAN/USP)
      D08AX08 Ethanol [DG:DG00430]
        D00068 Alcohol (USP)
        D02798 Alcohol diluted (NF)
        D04855 Ethanol for disinfection (JP19)
        D06542 Ethanol (JP19)
      D08AX53 Propanol, combinations
D09 MEDICATED DRESSINGS
  D09A MEDICATED DRESSINGS
    D09AA Medicated dressings with antiinfectives
      D09AA01 Framycetin [DG:DG01446]
        D05140 Framycetin (INN)
        D07994 Framycetin sulfate
      D09AA02 Fusidic acid [DG:DG00398]
        D04281 Fusidic acid (USAN/INN)
        D00213 Fusidate sodium (USAN)
        D08000 Diethanolamine fusidate
        D08003 Fusidic acid hemihydrate
      D09AA03 Nitrofural
        D00862 Nitrofurazone (USP)
      D09AA04 Phenylmercuric nitrate
        D05465 Phenylmercuric nitrate (NF)
      D09AA05 Benzododecinium
        D07210 Benzododecinium chloride (INN)
      D09AA06 Triclosan
        D06226 Triclosan (USP/INN)
      D09AA07 Cetylpyridinium [DG:DG00184]
        D07666 Cetylpyridinium (DCF)
        D01062 Cetylpyridinium chloride (USP)
      D09AA08 Aluminium chlorohydrate [DG:DG00431]
        D02852 Aluminum chlorohydrate (USP)
        D02856 Aluminum dichlorohydrate (USP)
        D02863 Aluminum sesquichlorohydrate (USP)
      D09AA09 Povidone-iodine
        D00863 Povidone-iodine (JP19/USP)
      D09AA10 Clioquinol
        D03538 Clioquinol (USP/INN)
      D09AA11 Benzalkonium
        D00857 Benzalkonium chloride (JP19/NF/INN)
      D09AA12 Chlorhexidine [DG:DG00001]
        D07668 Chlorhexidine (INN)
        D00858 Chlorhexidine gluconate (JP19/USP)
        D01345 Chlorhexidine hydrochloride (JP19/USP)
        D03463 Chlorhexidine phosphanilate (USAN)
        D07669 Chlorhexidine acetate (USP)
      D09AA13 Iodoform
        D01910 Iodoform (JP19/USP)
    D09AB Zinc bandages
      D09AB01 Zinc bandage without supplements
      D09AB02 Zinc bandage with supplements
    D09AX Soft paraffin dressings
D10 ANTI-ACNE PREPARATIONS
  D10A ANTI-ACNE PREPARATIONS FOR TOPICAL USE
    D10AA Corticosteroids, combinations for treatment of acne
      D10AA01 Fluorometholone [DG:DG00294]
        D01367 Fluorometholone (JP19/USP/INN)
        D04221 Fluorometholone acetate (USP)
      D10AA02 Methylprednisolone [DG:DG00410]
        D00407 Methylprednisolone (JP19/USP/INN)
        D00751 Methylprednisolone sodium succinate (JAN/USP)
        D00979 Methylprednisolone acetate (JAN/USP)
        D05000 Methylprednisolone hemisuccinate (USP)
        D05001 Methylprednisolone sodium phosphate (USAN)
        D05002 Methylprednisolone suleptanate (USAN/INN)
        D07203 Methylprednisolone aceponate (INN)
      D10AA03 Dexamethasone [DG:DG00011]
        D00292 Dexamethasone (JP19/USP/INN)
        D00975 Dexamethasone sodium phosphate (JAN/USP)
        D01510 Dexamethasone metasulfobenzoate sodium (JAN)
        D01615 Dexamethasone palmitate (JAN)
        D01632 Dexamethasone dipropionate (USAN)
        D01948 Dexamethasone valerate (JAN)
        D02174 Dexamethasone acetate (JAN/USP)
        D02591 Dexamethasone acefurate (USAN/INN)
        D02592 Dexamethasone beloxil (USAN)
        D07073 Dexamethasone cipecilate (JAN/INN)
        D07796 Dexamethasone 21-acetate
        D07797 Dexamethasone isonicotinate
        D07798 Dexamethasone sodium hemisulfate
        D07799 Dexamethasone 21-tebutate
        D07800 Dexamethasone 21-valerate
        D07801 Dexamethasone phenylpropionate
        D07802 Dexamethasone phosphate
    D10AB Preparations containing sulfur
      D10AB01 Bithionol [DG:DG00432]
        D00802 Bithionol (JAN/INN)
        D03135 Bithionolate sodium (USAN)
      D10AB02 Sulfur
        D00024 Sulfur, precipitated (USP)
      D10AB03 Tioxolone
        D07211 Tioxolone (INN/BAN)
      D10AB05 Mesulfen
        D07212 Mesulfen (INN)
    D10AD Retinoids for topical use in acne
      D10AD01 Tretinoin [DG:DG00433]
        D00094 Tretinoin (JAN/USP/INN)
        D01516 Tretinoin tocoferil (JAN)
      D10AD02 Retinol [DG:DG00123]
        D06543 Vitamin A (USP)
        D00164 Retinol palmitate (JP19)
        D01621 Retinol acetate (JP19)
        D08477 Retinol propionate
      D10AD03 Adapalene
        D01112 Adapalene (JAN/USP/INN)
      D10AD04 Isotretinoin [DG:DG00434]
        D00348 Isotretinoin (JAN/USP)
        D04636 Isotretinoin anisatil (USAN)
      D10AD05 Motretinide
        D05082 Motretinide (USAN/INN)
      D10AD06 Trifarotene
        D11225 Trifarotene (USAN/INN)
      D10AD51 Tretinoin, combinations
        D11084 Clindamycin phosphate and tretinoin
      D10AD53 Adapalene, combinations
        D10792 Adapalene and benzoyl peroxide
      D10AD54 Isotretinoin, combinations
    D10AE Peroxides
      D10AE01 Benzoyl peroxide
        D03093 Benzoyl peroxide (JAN/USP)
      D10AE51 Benzoyl peroxide, combinations
        D10602 Clindamycin phosphate and benzoyl peroxide
        D10792 Adapalene and benzoyl peroxide
        D11646 Benzoyl peroxide and erythromycin
        D12338 Benzoyl peroxide and tretinoin
    D10AF Antiinfectives for treatment of acne
      D10AF01 Clindamycin [DG:DG00435]
        D00277 Clindamycin (USAN/INN)
        D01073 Clindamycin phosphate (JP19/USP)
        D01990 Clindamycin palmitate hydrochloride (JAN/USP)
        D02132 Clindamycin hydrochloride (JP19/USP)
        D10531 Clindamycin phosphate hydrate (JAN)
      D10AF02 Erythromycin [DG:DG00436]
        D00140 Erythromycin (JP19/USP/INN)
        D00851 Erythromycin estolate (USP)
        D01361 Erythromycin ethylsuccinate (JP19/USP)
        D02009 Erythromycin lactobionate (JP19/USP)
        D02184 Erythromycin stearate (JP19/USP)
        D02523 Erythromycin acistrate (USAN)
        D02524 Erythromycin gluceptate (USP)
        D02525 Erythromycin propionate (USAN)
        D04054 Erythromycin salnacedin (USAN)
        D07909 Erythromycin thiocyanate
        D07910 Erythromycin stinoprate (INN)
        D03098 Berythromycin (USAN/INN)
      D10AF03 Chloramphenicol [DG:DG00399]
        D00104 Chloramphenicol (JP19/USP/INN)
        D01072 Chloramphenicol palmitate (JP19/USP)
        D02185 Chloramphenicol sodium succinate (JP19/USP)
        D07674 Chloramphenicol stearate
        D07675 Chloramphenicol succinate
        D03461 Chloramphenicol pantothenate complex (USAN/INN)
      D10AF04 Meclocycline [DG:DG00437]
        D02476 Meclocycline (USAN/INN)
        D02477 Meclocycline sulfosalicylate (USP)
      D10AF05 Nadifloxacin
        D01147 Nadifloxacin (JAN/INN)
      D10AF06 Sulfacetamide [DG:DG01124]
        D05947 Sulfacetamide (USP/INN)
        D00871 Sulfacetamide sodium (USP)
      D10AF07 Minocycline [DG:DG00009]
        D05045 Minocycline (USAN/INN)
        D00850 Minocycline hydrochloride (JP19/USP)
      D10AF51 Clindamycin, combinations
        D10602 Clindamycin phosphate and benzoyl peroxide
        D11084 Clindamycin phosphate and tretinoin
      D10AF52 Erythromycin, combinations
        D11646 Benzoyl peroxide and erythromycin
    D10AX Other anti-acne preparations for topical use
      D10AX01 Aluminium chloride
        D02845 Aluminum chloride (USP)
      D10AX02 Resorcinol [DG:DG00438]
        D00133 Resorcinol (USP)
        D02393 Resorcinol monoacetate (USP)
      D10AX03 Azelaic acid
        D03034 Azelaic acid (USAN/INN)
      D10AX04 Aluminium oxide
      D10AX05 Dapsone
        D00592 Dapsone (USP)
      D10AX06 Clascoterone
